Candidate Homo sapiens genes, from OCR of the figure and alias matching: CCN2, CTNNB1, APC, CDK8, LRP6
Candidate Mus musculus genes, from OCR of the figure and alias matching: Ccn2, Ctnnb1, Apc, Cdk8, Lrp6

Caption: Cell surface HSPGs consists of a protein core linking several linear heparan sulfate (HS) chains. HS chains ensure CCN2 bind to the cell surface, and decisively regulate their accessibility, LRP6 phosphorylation, and Wnt activation. Co-incubation of LMWH with CCN2 could significantly block the adhesion of CCN2 to cell surface HSPG, and inhibit the function of CCN2. Oxaliplatin could upregulate CCN2 expression and activate Wnt signaling, while, co-incubation of CCN2 with heparin also completely blocked the adhesion between LRP6 and CCN2, and activation of Wnt signaling pathway
Paper: Maintenance of stemness is associated with the interation of LRP6 and heparin-binding protein CCN2 autocrined by hepatocellular carcinoma. Qingan Jia, et al. J Exp Clin Cancer Res. 2017;36:117. PMC5584530, F8
Pathway figure: Cell surface HSPGs consists of a protein core linking several linear heparan sulfate (HS) chains
